Relations of Homo sapiens Diphosphate in INOH, through Pathway Commons
Pathway Commons derived these pairs by rule from the database's reactions. Any PMIDs belong to those reactions, and may not test the pair. Where INOH names a whole class, such as kinases, every member is listed, tested or not.

Diphosphate is used to produce 5-O-phosphono-alpha-D-ribofuranosyl diphosphate; L-Fucose 1-phosphate; UTP; Xanthine; adenine; alpha-D-glucose 1-phosphate; hypoxanthine; nicotinic acid D-ribonucleotide; orotic acid.